ZNF169: pathway-derived functional interactions
Reactome functional interaction network. Organism: Homo sapiens.

- ZNF169 is acted on by [expression control] ELF1, SIX5.